The co-expressing network of differentially expressed lncRNAs and mRNAs
Microarray data re-annotation reveals specific lncRNAs and their potential functions in non-small cell lung cancer subtypes. Dongbo Zhou, et al. Mol Med Rep. 2017 Oct;16(4):5129-5136. PMC5647101, Figure 2

(A) The co-expressing network of differentially expressed lncRNAs and mRNAs. (B) Cell cycle pathway annotated with the co-expressing genes of lncRNA-UHRF1. (C) The co-expressing genes of three lncRNAs. lncRNA, long non-coding RNA.

Automatic matches of the figure's words to Homo sapiens gene names (unchecked): ASPN, NCAPH, E2F7, GMPS, ABCF3, YEATS2, PAH, NMNAT3, PARL, MYNN, TFRC, SPAST, PIGX, UTY, TSLP, PDE4D, MYO10, ZBTB20, DES, LCE3D, BNC1, PRIMA1, FAT2, S100A2, SBSN, BSG, KRT13, GJB6, KRTDAP, MCC, KRT14, CSTA, TMPRSS11D, KRT16P2, HOXD11, GJB5, STON2, IRF6
